Signaling by Interferon
Organism: Homo sapiens
Source: CellPhoneDB v5

Ligand -> receptor pairs (+ joins subunits):
1. IFNA1 -> IFNAR1+IFNAR2 (ligand-receptor; PMID 9208871)
2. IFNA2 -> IFNAR1+IFNAR2 (ligand-receptor)
3. IFNA10 -> IFNAR1+IFNAR2 (ligand-receptor)
4. IFNA7 -> IFNAR1+IFNAR2 (ligand-receptor)
5. IFNA21 -> IFNAR1+IFNAR2 (ligand-receptor)
6. IFNA5 -> IFNAR1+IFNAR2 (ligand-receptor)
7. IFNA14 -> IFNAR1+IFNAR2 (ligand-receptor)
8. IFNA17 -> IFNAR1+IFNAR2 (ligand-receptor)
9. IFNB1 -> IFNAR1+IFNAR2 (ligand-receptor; PMID 9208871)
10. IFNG -> IFNGR1+IFNGR2 (ligand-receptor; PMID 9208871)
11. IFNW1 -> IFNAR1+IFNAR2 (ligand-receptor; PMID 9208871)
12. IFNA6 -> IFNAR1+IFNAR2 (ligand-receptor)
13. IFNA4 -> IFNAR1+IFNAR2 (ligand-receptor)
14. IFNA16 -> IFNAR1+IFNAR2 (ligand-receptor)
15. IFNA8 -> IFNAR1+IFNAR2 (ligand-receptor)
16. IFNE -> IFNAR1+IFNAR2 (ligand-receptor; PMID 9208871)
17. IFNL1 -> IL10RB+IFNLR1 (ligand-receptor; PMID 9208871)
18. IFNL3 -> IFNLR1+IL10RB (ligand-receptor)
19. IFNL3 -> IL10RB+IFNLR1 (ligand-receptor; PMID 9208871)
20. IFNL2 -> IL10RB+IFNLR1 (ligand-receptor; PMID 9208871)
21. IFNK -> IFNAR1+IFNAR2 (ligand-receptor; PMID 9208871)

Ligand-side genes: IFNA1 (Interferon alpha-1); IFNA10 (Interferon alpha-10); IFNA14 (Interferon alpha-14); IFNA16 (Interferon alpha-16); IFNA17 (Interferon alpha-17); IFNA2 (Interferon alpha-2); IFNA21 (Interferon alpha-21); IFNA4 (Interferon alpha-4); IFNA5 (Interferon alpha-5); IFNA6 (Interferon alpha-6); IFNA7 (Interferon alpha-7); IFNA8 (Interferon alpha-8); IFNB1 (Interferon beta); IFNE (Interferon epsilon); IFNG (Interferon gamma); IFNK (Interferon kappa); IFNL1 (Interferon lambda-1); IFNL2 (Interferon lambda-2); IFNL3 (Interferon lambda-3); IFNW1 (Interferon omega-1)
Receptor genes: IFNAR1 (Interferon alpha/beta receptor 1); IFNAR2 (Interferon alpha/beta receptor 2); IFNGR1 (Interferon gamma receptor 1); IFNGR2 (Interferon gamma receptor 2); IFNLR1 (Interferon lambda receptor 1); IL10RB (Interleukin-10 receptor subunit beta)